1,5-dihydroxynaphthalene
organism not stated, Comparative Toxicogenomics Database, MeSH C028289

Interactions in context:
- 1,5-dihydroxynaphthalene metabolite results in increased activity of [GRIN1 protein binds to GRIN2D protein] (PMID 20858708)
